(S)-Malic acid = Fumaric acid + H2O ( Tyrosine metabolism )
Source: INOH, through Pathway Commons. Organism: Homo sapiens.
Pathway Commons derived these pairs by rule from the database's reactions. Any PMIDs belong to those reactions, and may not test the pair. Where INOH names a whole class, such as kinases, every member is listed, tested or not.

Network:
- Each of (S)-Malic acid, Fumaric acid is consumed under control of FH.
- (S)-Malic acid is used to produce Fumaric acid.
- Fumaric acid is used to produce (S)-Malic acid.
- FH controls production of (S)-Malic acid, Fumaric acid.

Genes (1): FH
Small molecules (2): (S)-Malic acid; Fumaric acid